Purine nucleotide biosynthesis in Pectobacterium carotovorum subsp. carotovorum (strain PC1)

Class: Purine metabolism

Regulator: HTH-type transcriptional repressor PurR, gene purR (PC1_2388), UniProt C6DK36
  Function: Is the main repressor of the genes involved in the de novo synthesis of purine nucleotides, regulating purB, purC, purEK, purF, purHD, purL, purMN and guaBA expression. PurR is allosterically activated to bind its cognate DNA by binding the purine corepressors, hypoxanthine or guanine, thereby effecting transcription repression.
